EC 4.1.1.102: phenacrylate decarboxylase (BRENDA)
Synonyms: FADase, Fdc, FDC1, ferulic acid decarboxylase, phenolic acid decarboxylase, ubiD, YDR539W
KEGG pathways: Biosynthesis of secondary metabolites; Phenylpropanoid biosynthesis

Huang H.-K, H.H.; Chen L.-F, C.L.; Tokashiki M, T.M.; Ozawa T, O.T.; Taira T, T.T.; Ito S, I.S. An endogenous factor enhances ferulic acid decarboxylation catalyzed by phenolic acid decarboxylase from Candida guilliermondii (2012), AMB Express, 2, 4.
Organisms: Meyerozyma guilliermondii, Meyerozyma guilliermondii ATCC 9058
Protein: pad (G3XHW5) [Meyerozyma guilliermondii, Meyerozyma guilliermondii ATCC 9058]
Natural substrates and products: 4-coumarate -> 4-vinylphenol + CO2 [Meyerozyma guilliermondii, Meyerozyma guilliermondii ATCC 9058]; ferulate -> 4-vinylguaiacol + CO2 [Meyerozyma guilliermondii, Meyerozyma guilliermondii ATCC 9058]
Substrates and products: 4-coumarate -> 4-vinylphenol + CO2 (104% of the activity with ferulate) [Meyerozyma guilliermondii, Meyerozyma guilliermondii ATCC 9058]; 4-hydroxycinnamate -> 4-hydroxystyrene + CO2 [Meyerozyma guilliermondii, Meyerozyma guilliermondii ATCC 9058]; caffeate -> 3,4-dihydroxystyrene + CO2 (product: 14% of the activity with ferulate) [Meyerozyma guilliermondii, Meyerozyma guilliermondii ATCC 9058]
Activators (+): cysteic acid (1 mM, 151% of initial activity) [Meyerozyma guilliermondii]; D-cysteine (1 mM, 150% of initial activity) [Meyerozyma guilliermondii]; dithiothreitol (0.2-1 mM, slightly enhances decarboxylation of ferulic acid without affecteing decarboxylation of 4-coumarate) [Meyerozyma guilliermondii]; DL-homoserine (1 mM, 160% of initial activity) [Meyerozyma guilliermondii]
Specific activity: 20.1 µmol/min/mg (mutant M57L, substrate ferulate, 25°C, pH 6.0) [Meyerozyma guilliermondii]; 378 µmol/min/mg (wild-type, substrate ferulate, 25°C, pH 6.0) [Meyerozyma guilliermondii]
Function: physiological function (an endogenous amino thiol-like compound with a molecular weight greater than 1400 Da activates) [Meyerozyma guilliermondii]
Variants: M57A (almost complete loss of activity) [Meyerozyma guilliermondii]; M57L (mutation does not increase the ratio of decarboxylation activity toward ferulate to 4-coumarate) [Meyerozyma guilliermondii]; M57T (almost complete loss of activity) [Meyerozyma guilliermondii]
Subunits: x * 19828, calculated [Meyerozyma guilliermondii]
Molecular weight: 19828 Da (x * 19828, calculated) [Meyerozyma guilliermondii]
Crystal structure: modeling of structure based on PDB entry 2GC9. Residue Met57 is located at the entrance of the pocket and in the immediate vicinity of possible catalytic residues Arg60 and Glu82. Residue Met103 is spatially more distant from the two catalytic residues and located deeper in the active-site pocket [Meyerozyma guilliermondii]
Cloning: expression in Escherichia coli [Meyerozyma guilliermondii]
Names used: phenolic acid decarboxylase [Meyerozyma guilliermondii]

Zago, A.; Degrassi, G.; Bruschi, C.V. Cloning, sequencing, and expression in Escherichia coli of the Bacillus pumilus gene for ferulic acid decarboxylase (1995), Appl. Environ. Microbiol., 61, 4484-4486.
Organisms: Bacillus pumilus
Protein: fdc (Q45361)
Subunits: dimer (2 * 21500, SDS-PAGE, 2 * 19000, calculated)
Molecular weight: 19000 Da (2 * 21500, SDS-PAGE, 2 * 19000, calculated); 21500 Da (2 * 21500, SDS-PAGE, 2 * 19000, calculated); 42000 Da (gel filtration)
pI: 4.8 (isoelectric focusing)
Cloning: expression n Escherichia coli
Names used: Fdc

Bhuiya, M.W.; Lee, S.G.; Jez, J.M.; Yu, O. Structure and mechanism of ferulic acid decarboxylase (FDC1) from Saccharomyces cerevisiae (2015), Appl. Environ. Microbiol., 81, 4216-4223.
Organisms: Saccharomyces cerevisiae
Protein: FDC1 (Q03034)
Substrates and products: 4-coumarate -> 4-vinylphenol + CO2; ferulate -> 4-vinylguaiacol + CO2
KM: 0.79 mM for 4-coumarate (pH 6.5, 30°C); 0.92 mM for ferulate (pH 6.5, 30°C)
Variants: E285A (loss of catalytic activity)
Crystal structure: to 2.45 A resolution. The conformational flexibility of the beta2e-alpha5 loop allows access to the active site. The structure implicates Glu285 as the general base. An about 30-A-long pocket adjacent to the catalytic site may accommodate the isoprenoid tail of the substrate needed for ubiquinone biosynthesis in yeast
Cloning: expression in Escherichia coli
Names used: FDC1; ubiD

Gu, W.; Li, X.; Huang, J.; Duan, Y.; Meng, Z.; Zhang, K.Q.; Yang, J. Cloning, sequencing, and overexpression in Escherichia coli of the Enterobacter sp. Px6-4 gene for ferulic acid decarboxylase (2011), Appl. Microbiol. Biotechnol., 89, 1797-1805.
Organisms: Enterobacter sp., Enterobacter sp. Px6-4
Protein: C6F3U5 [Enterobacter sp., Enterobacter sp. Px6-4]
Substrates and products: ferulate -> 4-vinylguaiacol + CO2 [Enterobacter sp., Enterobacter sp. Px6-4]
Inhibitors (-): Cu2+ (99% inhibition) [Enterobacter sp.]; EDTA (0.5 mM, 5.6% inhibition) [Enterobacter sp.]; Hg2+ (99.5% inhibition) [Enterobacter sp.]
Subunits: x * 23000, SDS-PAGE [Enterobacter sp.]
Molecular weight: 23000 Da (x * 23000, SDS-PAGE) [Enterobacter sp.]
pH optimum: 4 [Enterobacter sp.]
pH range: 3 (complete loss of activity) [Enterobacter sp.]
Temperature optimum: 28 °C [Enterobacter sp.]
Cloning: expression in Escherichia coli [Enterobacter sp.]

Lee, H.; Park, J.; Jung, C.; Han, D.; Seo, J.; Ahn, J.H.; Chong, Y.; Hur, H.G. Enhancement of the catalytic activity of ferulic acid decarboxylase from Enterobacter sp. Px6-4 through random and site-directed mutagenesis (2015), Appl. Microbiol. Biotechnol., 99, 9473-9481.
Organisms: Enterobacter sp., Enterobacter sp. Px6-4
Protein: C6F3U5 [Enterobacter sp., Enterobacter sp. Px6-4]
Substrates and products: ferulate -> 4-vinylguaiacol + CO2 [Enterobacter sp., Enterobacter sp. Px6-4]
Metals and ions: Co2+ (1 mM, 62.9% residual activity) [Enterobacter sp.]; Cu2+ (1 mM, almost complete loss of activity) [Enterobacter sp.]; Fe2+ (1 mM, 94.3% residual activity) [Enterobacter sp.]; Fe3+ (1 mM, 1.7% residual activity) [Enterobacter sp.]; Mg2+ (1 mM, 69.7% residual activity) [Enterobacter sp.]; Mn2+ (1 mM, 67.9% residual activity) [Enterobacter sp.]; Ni2+ (1 mM, 81.8% residual activity) [Enterobacter sp.]; Zn2+ (1 mM, almost complete loss of activity) [Enterobacter sp.]
Specific activity: 16.3 µmol/min/mg (wild-type, pH 7.0, 37°C) [Enterobacter sp.]
Variants: D112N (121% of wild-type activity) [Enterobacter sp.]; F95A (120% of wild-type activity) [Enterobacter sp.]; F95A/D112N (395% of wild-type activity) [Enterobacter sp.]; F95A/S157I (218% of wild-type activity) [Enterobacter sp.]; F95A/V151I (333% of wild-type activity) [Enterobacter sp.]; F95E (26% of wild-type activity) [Enterobacter sp.]; F95I (148% of wild-type activity) [Enterobacter sp.]; F95I/D112N (418% of wild-type activity) [Enterobacter sp.]; F95I/S157I (299% of wild-type activity) [Enterobacter sp.]; F95I/V151I (323% of wild-type activity) [Enterobacter sp.]; F95K (18% of wild-type activity) [Enterobacter sp.]; F95L (188% of wild-type activity) [Enterobacter sp.]; F95L/D112N (485% of wild-type activity) [Enterobacter sp.]; F95L/D112N/S157I (430% of wild-type activity) [Enterobacter sp.]; F95L/D112N/V151I (1354% of wild-type activity) [Enterobacter sp.]; F95L/D112N/V151I (approximately 34fold higher catalytic activity than wild-type for the production of 4-vinylguaiacol from ferulic acid, possibly due to formation of a compact active site compared with that of the wild-type) [Enterobacter sp.]; F95L/S157I (528% of wild-type activity) [Enterobacter sp.]; F95L/V151I (746% of wild-type activity) [Enterobacter sp.]; F95L/V151I/S157I (484% of wild-type activity) [Enterobacter sp.]; F95Q (48% of wild-type activity) [Enterobacter sp.]; F95R (19% of wild-type activity) [Enterobacter sp.]; S157I (171% of wild-type activity) [Enterobacter sp.]; V151I (174% of wild-type activity) [Enterobacter sp.]
Cloning: expression in Escherichia coli [Enterobacter sp.]
Names used: FADase [Enterobacter sp.]

Huang, Z.; Dostal, L.; Rosazza, J.P. Purification and characterization of a ferulic acid decarboxylase from Pseudomonas fluorescens (1994), J. Bacteriol., 176, 5912-5918.
Organisms: Pseudomonas fluorescens
Protein: Q9R4W3
Substrates and products: 4-hydroxycinnamate -> 4-hydroxystyrene + CO2 (66% of the rate with ferulate); ferulate -> 4-vinylguaiacol + CO2; no substrates: 2- or 3-hydroxycinnamate
Inhibitors (-): 4-chloromercuribenzoic acid (0.1 mM, 55% residual activity); Cu2+ (1 mM, 66% residual activity); Hg2+ (1 mM, 13% residual activity); N-ethylmaleimide (0.1 mM, 88% residual activity)
Subunits: dimer (2 * 20400, SDS-PAGE)
Molecular weight: 20400 Da (2 * 20400, SDS-PAGE); 40400 Da (gel filtration)
pH optimum: 7.3 (potassium phosphate buffer)
Temperature optimum: 27-30 °C

Mukai, N.; Masaki, K.; Fujii, T.; Iefuji, H. Single nucleotide polymorphisms of PAD1 and FDC1 show a positive relationship with ferulic acid decarboxylation ability among industrial yeasts used in alcoholic beverage production (2014), J. Biosci. Bioeng., 118, 50-55.
Organisms: Saccharomyces cerevisiae
Protein: FDC1 (Q03034)
Application: brewing (a positive relationship exists between single nucleotide polymorphisms in phenylacrylic acid decarboxylase PAD1 and ferulic acid decarboxylase FDC1 genes and the ferulic acid decarboxylation ability of industrial yeast strains. Sake, shochu, and standard top-fermenting yeasts contain a nonsense mutation of FDC1, whereas a frameshift mutation is identified in the FDC1 gene of bottom-fermenting yeast. No nonsense or frameshift mutations are detected in laboratory, wine, or weizen beer yeast strains. When FDC1 is introduced into sake and shochu yeast strains, the transformants exhibit ferulic acid decarboxylation activity)
Names used: FDC1; YDR539W

Furuya, T.; Miura, M.; Kuroiwa, M.; Kino, K. High-yield production of vanillin from ferulic acid by a coenzyme-independent decarboxylase/oxygenase two-stage process (2015), New Biotechnol., 32, 335-339.
Organisms: Bacillus pumilus
Protein: fdc (Q45361)
Application: synthesis (synthesis of vanillin by use of ferulic acid decarboxylase Fdc from Bacillus pumilus and 4-vinylguaiacol oxygenase Cso2 from Caulobacter segnis. In the first stage, Escherichia coli cells expressing Fdc rapidly decarboxylate ferulic acid and completely convert 75 mM of this substrate to 4-vinylguaiacol within 2 h at pH 9.0. In the second stage, Escherichia coli cells expressing Cso2 efficiently oxidize 4-vinylguaiacol to vanillin. The concentration of vanillin reaches 52 mM (7.8 g/l) in 24 h)

Gu, W.; Yang, J.; Lou, Z.; Liang, L.; Sun, Y.; Huang, J.; Li, X.; Cao, Y.; Meng, Z.; Zhang, K.Q. Structural basis of enzymatic activity for the ferulic acid decarboxylase (FADase) from Enterobacter sp. Px6-4 (2011), PLoS ONE, 6, e16262.
Organisms: Enterobacter sp., Enterobacter sp. Px6-4
Protein: C6F3U5 [Enterobacter sp., Enterobacter sp. Px6-4]
Substrates and products: ferulate -> 4-vinylguaiacol + CO2 [Enterobacter sp., Enterobacter sp. Px6-4]
KM: 0.73 mM for ferulate (mutant W25A, pH 4.0, 28°C) [Enterobacter sp.]; 2.36 mM for ferulate (wild-type, pH 4.0, 28°C) [Enterobacter sp.]; 3.52 mM for ferulate (mutant E134A, pH 4.0, 28°C) [Enterobacter sp.]
kcat: 0.02 s-1 for ferulate (mutant W25A, pH 4.0, 28°C) [Enterobacter sp.]; 0.99 s-1 for ferulate (mutant E134A, pH 4.0, 28°C) [Enterobacter sp.]; 2.15 s-1 for ferulate (wild-type, pH 4.0, 28°C) [Enterobacter sp.]
kcat/KM: 0.02 mM-1 s-1 for ferulate (mutant W25A, pH 4.0, 28°C) [Enterobacter sp.]; 0.28 mM-1 s-1 for ferulate (mutant E134A, pH 4.0, 28°C) [Enterobacter sp.]; 0.91 mM-1 s-1 for ferulate (wild-type, pH 4.0, 28°C) [Enterobacter sp.]
Variants: E134A (mutation decreases the enzyme activity by more than 60%) [Enterobacter sp.]; W25A (mutation decreases the enzyme activity by more than 95%) [Enterobacter sp.]; Y21A (mutation abolishes the enzyme activity completely) [Enterobacter sp.]; Y27A (mutation abolishes the enzyme activity completely) [Enterobacter sp.]
Crystal structure: crystal structures in complex with substrate analogues. FADase possesses a half-opened bottom beta-barrel with the catalytic pocket located between the middle of the core beta-barrel and the helical bottom. Its structure shared a high degree of similarity with members of the phenolic acid decarboxylase (PAD) superfamily. FADase catalyzed reactions by an open-closed mechanism involving a pocket on the surface of the enzyme. During decarboxylation of ferulic acid by FADase, Trp25 and Tyr27 are required for the entering and proper orientation of the substrate while Glu134 and Asn23 participate in proton transfer [Enterobacter sp.]

Lin, F.; Ferguson, K.L.; Boyer, D.R.; Lin, X.N.; Marsh, E.N. Isofunctional enzymes PAD1 and UbiX catalyze formation of a novel cofactor required by ferulic acid decarboxylase and 4-hydroxy-3-polyprenylbenzoic acid decarboxylase (2015), ACS Chem. Biol., 10, 1137-1144 .
Organisms: Saccharomyces cerevisiae
Protein: FDC1 (Q03034)
Substrates and products: 4-coumarate -> 4-vinylphenol + CO2; ferulate -> 4-vinylguaiacol + CO2; trans-cinnamate -> styrene + CO2
Cofactors: FMN (a modified form of FMN acts as cofactor)
KM: 0.11 mM for ferulate (pH 7.0, 25°C); 0.18 mM for 4-coumarate (pH 7.0, 25°C); 0.18 mM for trans-cinnamate (pH 7.0, 25°C)
kcat: 1.5 s-1 for ferulate (pH 7.0, 25°C); 3.8 s-1 for trans-cinnamate (pH 7.0, 25°C); 4.6 s-1 for 4-coumarate (pH 7.0, 25°C)
kcat/KM: 13.6 mM-1 s-1 for ferulate (pH 7.0, 25°C); 21 mM-1 s-1 for trans-cinnamate (pH 7.0, 25°C); 25.5 mM-1 s-1 for 4-coumarate (pH 7.0, 25°C)
Function: physiological function (protein PAD1 catalyzes the formation of a diffusible cofactor required by FDC for decarboxylase activity. Escherichia coli protein UbiX can also activate FDC)
Subunits: oligomer (x * 57898, mass spectrometry, x * 57898, calculated from sequence, recombinant His-tagged protein)
Molecular weight: 480000 Da (PAGE)
Cloning: expression in Escherichia coli

Ferguson, K.L.; Arunrattanamook, N.; Marsh, E.N. Mechanism of the novel prenylated flavin-containing enzyme ferulic acid decarboxylase probed by isotope effects and linear free-energy relationships (2016), Biochemistry, 55, 2857-2863 .
Organisms: Saccharomyces cerevisiae
Protein: FDC1 (Q03034)
Substrates and products: 3-methoxycinnamic acid -> 3-methoxystyrene + CO2; 3-nitrocinnamic acid -> 3-nitrostyrene + CO2; 4-aminocinnamic acid -> 4-aminostyrene + CO2; 4-bromocinnamic acid -> 4-bromostyrene + CO2; 4-chlorocinnamic acid -> 4-chlorostyrene + CO2; 4-coumarate -> 4-vinylphenol + CO2; 4-cyanocinnamic acid -> 4-cyanostyrene + CO2; 4-fluorocinnamic acid -> 4-fluorostyrene + CO2; 4-formylcinnamic acid -> 4-formylstyrene + CO2; 4-hydroxycinnamic acid -> 4-hydroxystyrene + CO2; 4-methoxycinnamic acid -> 4-methoxystyrene + CO2; 4-methylcinnamic acid -> 4-methylstyrene + CO2; 4-nitrocinnamic acid -> 4-nitrostyrene + CO2; ferulate -> 4-vinylguaiacol + CO2; CO2 release must occur after protonation of the product. For a range of para- and meta-substituted phenylacrylic acids, the log(kcat/KM) value for the reaction correlates well with the Hammett delta- parameter with rho = 0.39 and r2 = 0.93 consistent with the rate-determining step being the formation of styrene from the prenylated flavin-product adduct through a cycloelimination reaction; trans-cinnamate -> styrene + CO2
kcat/KM: 4.55 mM-1 s-1 for 4-hydroxycinnamic acid (25°C, pH 7.0); 8.7 mM-1 s-1 for 3-nitrocinnamic acid (25°C, pH 7.0); 8.7 mM-1 s-1 for 4-formylcinnamic acid (25°C, pH 7.0); 12.4 mM-1 s-1 for 4-aminocinnamic acid (25°C, pH 7.0); 12.8 mM-1 s-1 for 4-cyanocinnamic acid (25°C, pH 7.0); 14.3 mM-1 s-1 for 3-nitrocinnamic acid (25°C, pH 7.0); 19.7 mM-1 s-1 for 4-chlorocinnamic acid (25°C, pH 7.0); 21.4 mM-1 s-1 for 4-bromocinnamic acid (25°C, pH 7.0); 24.5 mM-1 s-1 for trans-cinnamate (25°C, pH 7.0); 27 mM-1 s-1 for 3-methoxycinnamic acid (25°C, pH 7.0); 27 mM-1 s-1 for 4-methylcinnamic acid (25°C, pH 7.0); 27.5 mM-1 s-1 for 4-fluorocinnamic acid (25°C, pH 7.0); 28.1 mM-1 s-1 for 4-methoxycinnamic acid (25°C, pH 7.0)
Names used: FDC1

Noda, S.; Kawai, Y.; Tanaka, T.; Kondo, A. 4-Vinylphenol biosynthesis from cellulose as the sole carbon source using phenolic acid decarboxylase- and tyrosine ammonia lyase-expressing Streptomyces lividans (2015), Biores. Technol., 180, 59-65 .
Organisms: Streptomyces cattleya, Streptomyces hygroscopicus, Streptomyces sviceus
Protein: SCATT_18080 (F8JS69) [Streptomyces cattleya]; SSEG_00114 (B5HL29) [Streptomyces sviceus]
Substrates and products: 4-hydroxycinnamic acid -> 4-vinylphenol + CO2 [Streptomyces hygroscopicus, Streptomyces sviceus, Streptomyces cattleya]
KM: 0.54 mM for 4-hydroxycinnamic acid (pH 5, 30°C) [Streptomyces cattleya]; 0.74 mM for 4-hydroxycinnamic acid (pH 5, 30°C) [Streptomyces sviceus]; 1.07 mM for 4-hydroxycinnamic acid (pH 5, 30°C) [Streptomyces hygroscopicus]
kcat: 0.19 s-1 for 4-hydroxycinnamic acid (pH 5, 30°C) [Streptomyces cattleya]; 0.96 s-1 for 4-hydroxycinnamic acid (pH 5, 30°C) [Streptomyces sviceus]; 14.1 s-1 for 4-hydroxycinnamic acid (pH 5, 30°C) [Streptomyces hygroscopicus]
kcat/KM: 0.013 mM-1 s-1 for 4-hydroxycinnamic acid (pH 5, 30°C) [Streptomyces hygroscopicus]; 0.35 mM-1 s-1 for 4-hydroxycinnamic acid (pH 5, 30°C) [Streptomyces cattleya]; 1.31 mM-1 s-1 for 4-hydroxycinnamic acid (pH 5, 30°C) [Streptomyces sviceus]
pH optimum: 4 [Streptomyces sviceus]; 5-6 [Streptomyces hygroscopicus, Streptomyces cattleya]
pH range: 4-7 (pH 4.0: about 30% of maximal activity, pH 7.0: about 60% of maximal activity) [Streptomyces cattleya]; 4-7 (pH 4.0: maximal activity, pH 7.0: about 65% of maximal activity) [Streptomyces sviceus]; 5-7 (pH 5.0-6.0: maximal activity, pH 7.0: about 45% of maximal activity) [Streptomyces hygroscopicus]
Temperature optimum: 30 °C [Streptomyces hygroscopicus, Streptomyces sviceus, Streptomyces cattleya]
Temperature range: 10-50 °C (10°C: about 70% of maximal activity, 50°C: about 40% of maximal activity) [Streptomyces sviceus]; 10-30 °C (10°C: about 39% of maximal activity, 30°C: maximal activity, 40°C: no activity) [Streptomyces hygroscopicus]; 20-50 °C (20°C: about 70% of maximal activity, 50°C: about 30% of maximal activity) [Streptomyces cattleya]
pH stability: 4 (inactivated at) [Streptomyces hygroscopicus, Streptomyces cattleya]
Cloning: expression in Escherichia coli BL21 (DE3) [Streptomyces hygroscopicus, Streptomyces sviceus, Streptomyces cattleya]; expression in Streptomyces lividans [Streptomyces sviceus]
Application: synthesis (for 4-vinylphenol production directly from cellulose, L-tyrosine ammonia lyase derived from Rhodobacter sphaeroides and phenolic acid decarboxylase from Streptomyces sviceus are introduced into endoglucanase-secreting Streptomyces lividans, and the 4-vinylphenol biosynthetic pathway is constructed therein. The created transformants successfully produce 4-vinylphenol directly from cellulose) [Streptomyces sviceus]
Names used: PAD [Streptomyces hygroscopicus, Streptomyces sviceus, Streptomyces cattleya]; phenolic acid decarboxylase [Streptomyces hygroscopicus, Streptomyces sviceus, Streptomyces cattleya]

Fujiwara, R.; Noda, S.; Kawai, Y.; Tanaka, T.; Kondo, A. 4-Vinylphenol production from glucose using recombinant Streptomyces mobaraense expressing a tyrosine ammonia lyase from Rhodobacter sphaeroides (2016), Biotechnol. Lett., 38, 1543-1549 .
Organisms: Streptomyces mobaraensis
Substrates and products: 4-coumarate -> 4-vinylphenol + CO2
Cloning: expression in Streptomyces mobaraense; heterologous expression in Escherichia coli
Application: synthesis (by expressing Rhodobacter sphaeroides tyrosine ammonia lyase, in Streptomyces mobaraense, which permits the synthesis of p-coumaric acid from glucose, a strain is obtained that produces high amounts of 4-vinylphenol)
Names used: phenolic acid decarboxylase

Ferguson, K.L.; Eschweiler, J.D.; Ruotolo, B.T.; Marsh, E.N.G. Evidence for a 1,3-dipolar cyclo-addition mechanism in the decarboxylation of phenylacrylic acids catalyzed by ferulic acid decarboxylase (2017), J. Am. Chem. Soc., 139, 10972-10975 .
Organisms: Saccharomyces cerevisiae
Protein: FDC1 (Q03034)
Substrates and products: proposed mechanism involves the formation of a putative pentacyclic intermediate formed by a 1,3 dipolar cyclo-addition of cofactor prenylated FMN with the alpha-beta double bond of the substrate, which serves to activate the substrate toward decarboxylation. Prenylated FMN is able to function as a dipole in a 1,3 dipolar cyclo-addition reaction as the initial step
Cofactors: FMN (cofactor is prenylated FMN)
Inhibitors (-): (Z)-2-fluoro-2-nitro-vinylbenzene (potent irreversible inhibitor. At 0.05 mM, enzyme is inactive within 10 min)
Names used: FDC1

Fujiwara, R.; Noda, S.; Tanaka, T.; Kondo, A. Styrene production from a biomass-derived carbon source using a coculture system of phenylalanine ammonia lyase and phenylacrylic acid decarboxylase-expressing Streptomyces lividans transformants (2016), J. Biosci. Bioeng., 122, 730-735 .
Organisms: Saccharomyces cerevisiae, Saccharomyces cerevisiae YPH499
Function: physiological function (gene expression in Streptomyces lividans leads to expression of FDC1 and conversion of trans-cinnamic acid to styrene) [Saccharomyces cerevisiae]
Application: synthesis (styrene production from biomass-derived carbon sources, by culture of Streptomyces lividans expressing FDC1 together with Streptomyces lividans/p-encP, which produces trans-cinnamic acid. The coculture system combined with the recovery of styrene using polystyrene resin beads XAD-4 allows the production of styrene from glucose, cellobiose, or xylooligosaccharides, respectively) [Saccharomyces cerevisiae]
Names used: FDC1 [Saccharomyces cerevisiae]; PAD1 [Saccharomyces cerevisiae]

Adeboye, P.; Bettiga, M.; Olsson, L. ALD5, PAD1, ATF1 and ATF2 facilitate the catabolism of coniferyl aldehyde, ferulic acid and p-coumaric acid in Saccharomyces cerevisiae (2017), Sci. Rep., 7, 42635 .
Organisms: Saccharomyces cerevisiae
Localisation: mitochondrion
Application: degradation (expression of aldehyde dehydrogenase Ald5, phenylacrylic acid decarboxylase Pad1, and alcohol acetyltransferases Atf1 and Atf2 increases conversion of coniferyl aldehyde, ferulic acid and p-coumaric acid. Combined overexpression of ALD5, PAD1, ATF1 and ATF2 helps Saccharomyces cerevisiae in phenolics conversion and tolerance)
Names used: PAD1

Peng, M.; Mittmann, E.; Wenger, L.; Hubbuch, J.; Engqvist, M.K.M.; Niemeyer, C.; Rabe, K.S. 3D-printed phenacrylate decarboxylase flow reactors for the chemoenzymatic synthesis of 4-hydroxystilbene (2019), Chemistry, 25, 15998-16001 .
Organisms: Enterobacter sp.
Substrates and products: 4-coumarate -> 4-vinylphenol + CO2; caffeate -> 3,4-dihydroxystyrene + CO2
Thermal stability: 62.5 °C (T50 value, i.e. 50% residual activity)
Application: synthesis (4-hydroxystilbene is synthesized from p-coumaric acid in four parallel continuous flow reactors, using a 3D printing process with agarose bioinks, and a subsequent palladium(II) acetate-catalysed Heck reaction, with a total yield of 14.7% on a milligram scale. The enzyme shows 38% residual activity after the printing process)